Pathway: lactose degradation
Organism: Staphylococcus epidermidis (strain ATCC 35984 / DSM 28319 / BCRC 17069 / CCUG 31568 / BM 3577 / RP62A)

Class: Carbohydrate metabolism

Sub-pathway: D-galactose 6-phosphate and beta-D-glucose from lactose 6-phosphate
Step 1 of 1: 6-phospho-beta-galactosidase, gene lacG (SERP1789), UniProt Q5HM41, EC 3.2.1.85
  a 6-phospho-beta-D-galactoside + H2O = D-galactose 6-phosphate + an alcohol [RHEA:24568]
  Evidence for the pathway: by sequence model
